Left side:
- (5S)-hydroperoxy-(18S)-hydroxy-(6E,8Z,11Z,14Z,16E)-eicosapentaenoate [(5S)-hydroperoxy-(18S)-hydroxy-(6E,8Z,11Z,14Z,16E)-icosapentaenoate]: CHEBI:132091; formula C20H29O5, charge -1; SMILES CC[C@H](O)/C=C/C=C\C/C=C\C/C=C\C=C\[C@H](CCCC(=O)[O-])OO
Right side:
- (5S,6S)-epoxy-(18S)-hydroxy-(7E,9E,11Z,14Z,16E)-eicosapentaenoate [5(S),6(S)-epoxy-18(S)-hydroxy-(7E,9E,11Z,14Z,16E)-icosapentaenoate]: CHEBI:134661; formula C20H27O4, charge -1; SMILES CC[C@H](O)/C=C/C=C\C/C=C\C=C\C=C\[C@@H]1O[C@H]1CCCC(=O)[O-]
- H2O [water]: CHEBI:15377; formula H2O, charge 0; SMILES O
Reaction SMILES (left to right): CC[C@H](O)/C=C/C=C\C/C=C\C/C=C\C=C\[C@H](CCCC(=O)[O-])OO>>CC[C@H](O)/C=C/C=C\C/C=C\C=C\C=C\[C@@H]1O[C@H]1CCCC(=O)[O-].[H]O[H]
Status: approved, chemically balanced.

Enzymes curated in Swiss-Prot (4 proteins, 4 organisms):
- Homo sapiens (Human): ALOX5, Polyunsaturated fatty acid 5-lipoxygenase (P09917; physiological direction left-to-right; experimental; PMID:21206090)
- Mesocricetus auratus (Golden hamster): ALOX5, Polyunsaturated fatty acid 5-lipoxygenase (P51399; physiological direction left-to-right; by similarity)
- Mus musculus (Mouse): Alox5, Polyunsaturated fatty acid 5-lipoxygenase (P48999; physiological direction left-to-right; by similarity)
- Rattus norvegicus (Rat): Alox5, Polyunsaturated fatty acid 5-lipoxygenase (P12527; physiological direction left-to-right; by similarity)

Literature: PMID:21206090

These participants make up RHEA:39107: (5S)-hydroperoxy-(18S)-hydroxy-(6E,8Z,11Z,14Z,16E)-eicosapentaenoate = (5S,6S)-epoxy-(18S)-hydroxy-(7E,9E,11Z,14Z,16E)-eicosapentaenoate + H2O
